EC 3.1.1.22: hydroxybutyrate-dimer hydrolase (BRENDA)
Reaction: (R)-3-((R)-3-hydroxybutanoyloxy)butanoate + H2O = 2 (R)-3-hydroxybutanoate
Class: Hydrolases > Acting on ester bonds > Carboxylic-ester hydrolases
Synonyms: More, D-(-)-3-hydroxybutyrate-dimer hydrolase, 3HB-oligomer hydrolase, hydrolase, hydroxybutyrate dimer, D-(-)-3-hydroxybutyrate oligomer hydrolase, 3HB oligomer hydrolase, D(-)-3-hydroxybutyrate oligomer hydrolase, PhaZ1, PhaZ, 3-hydroxybutyrate-oligomer hydrolase, 3-HB-oligomer hydrolase, 3HBOH, 3-hydroxybutyrate oligomer hydrolase, PhaZc, PhaZ2, H16 A2862, poly[D-(-)-3-hydroxybutyrate] depolymerase, intracellular PHB depolymerase, phaZre
KEGG pathways: Butanoate metabolism

Protein:
- Alcaligenes faecalis, Zoogloea ramigera, Paucimonas lemoignei, Paracoccus denitrificans, Acidovorax sp., Cupriavidus necator, Cupriavidus necator H16 / ATCC 23440 / NCIB 10442 / S-10-1, Ralstonia pickettii, Ralstonia pickettii T1 [Shirakura 1983, Tanaka 1981, Delafield 1965, Ueda 2002, Sugiyama 2004, Uchino 2007]
- strain a; Pseudomonas sp. [Zhang 1997]
- phaZ2 (Q0K7T2) (i.e. Alcaligenes eutrophus or Ralstonia eutropha); Cupriavidus necator [Arikawa 2016]
- phaZ2 (Q0K9H3) (formerly Alcaligenes eutrophus, strain H16, ATCC 17699); Cupriavidus necator [Saegusa 2002]
- phaZc (V5YT97); Paracoccus denitrificans, Paracoccus denitrificans PD01 [Lu 2014]
- phaZre (O87189), phaZ2 (Q7WT49) (phaZre (O87189): i.e. Alcaligenes eutrophus or Ralstonia eutropha; phaZ2 (Q7WT49): i.e. Alcaligenes eutrophus or Ralstonia eutropha); Cupriavidus necator [York 2003]
- Q9F1T8; Acidovorax sp. SA1 [Sugiyama 2002]

Reaction and mechanism:
- (R)-3-((R)-3-hydroxybutanoyloxy)butanoate + H2O = 2 (R)-3-hydroxybutanoate (Ser359 is invlved in the catalytic mechanism, active site residue); Cupriavidus necator [Saegusa 2002]

Natural substrates and products:
- hydrolyzes 3-hydroxybutyrate-dimers, trimers, tetramers, pentamers and cyclic trimers, pentamers and hexamers at a similar efficiency; Cupriavidus necator, Ralstonia pickettii, Cupriavidus necator H16 / ATCC 23440 / NCIB 10442 / S-10-1, Ralstonia pickettii T1 [Sugiyama 2004]
- hydrolyzes exclusively 3-hydroxybutyrate-dimers and trimers, no hydrolysis of longer linear or cyclic oligomers; Acidovorax sp. [Sugiyama 2004]
- (R)-3-((R)-3-hydroxybutanoloxy)butanoate + H2O -> (R)-3-hydroxybutanoate (involved in the degradation of poly-3-hydroxybutyrate (PHB)); Cupriavidus necator, Ralstonia pickettii, Acidovorax sp., Cupriavidus necator H16 / ATCC 23440 / NCIB 10442 / S-10-1, Ralstonia pickettii T1 [Sugiyama 2004]
- (R)-3-((R)-3-hydroxybutanoyloxy)3butanoate -> ? (degradation of poly-(3-hydroxybutyrate)); Alcaligenes faecalis, Zoogloea ramigera, Paucimonas lemoignei, Pseudomonas sp. [Shirakura 1983, Tanaka 1981, Delafield 1965, Zhang 1997]

Substrates and products:
- enzyme PhaZ1 converts the polymer into oligomers and monomers of hydroxybutyrate by the end of the degradation process; Cupriavidus necator [York 2003]
- pHB and PHV granules are not depolymerized by the enzyme; Paracoccus denitrificans, Paracoccus denitrificans PD01 [Lu 2014]
- the enzyme shows no activity with 3HB oligomers or poly(hydroxybutyrate), PHB, granules; Cupriavidus necator [Arikawa 2016]
- (R)-3-((R)-3-hydroxybutanoloxy)butanoate + H2O -> (R)-3-hydroxybutanoate; Cupriavidus necator, Ralstonia pickettii, Acidovorax sp., Cupriavidus necator H16 / ATCC 23440 / NCIB 10442 / S-10-1, Ralstonia pickettii T1 [Sugiyama 2004]
- (R)-3-((R)-3-hydroxybutanoyloxy)11butanoate + H2O -> (R)-3-hydroxybutanoate; Zoogloea ramigera, Paucimonas lemoignei, Pseudomonas sp. [Tanaka 1981, Delafield 1965, Zhang 1997]
- (R)-3-((R)-3-hydroxybutanoyloxy)11butanoate + H2O -> (R)-3-hydroxybutanoate (exo-type hydrolysis from the carboxyl terminus); Alcaligenes faecalis [Shirakura 1983]
- (R)-3-((R)-3-hydroxybutanoyloxy)2butanoate + H2O -> (R)-3-hydroxybutanoate; Zoogloea ramigera, Paucimonas lemoignei, Pseudomonas sp., Acidovorax sp. SA1, Paracoccus denitrificans, Cupriavidus necator [Tanaka 1981, Delafield 1965, Zhang 1997, Sugiyama 2002, Ueda 2002, Saegusa 2002, Uchino 2007]
- (R)-3-((R)-3-hydroxybutanoyloxy)2butanoate + H2O -> (R)-3-hydroxybutanoate (exo-type hydrolysis from the carboxyl terminus); Alcaligenes faecalis [Shirakura 1983]
- (R)-3-((R)-3-hydroxybutanoyloxy)3butanoate + H2O -> (R)-3-hydroxybutanoate; Paucimonas lemoignei, Pseudomonas sp. [Delafield 1965, Zhang 1997, Uchino 2007]
- (R)-3-((R)-3-hydroxybutanoyloxy)3butanoate + H2O -> (R)-3-hydroxybutanoate (attack from th free hydroxyl terminus, releasing monomer units one at a time); Zoogloea ramigera [Tanaka 1981]
- (R)-3-((R)-3-hydroxybutanoyloxy)3butanoate + H2O -> (R)-3-hydroxybutanoate (exo-type hydrolysis from the carboxyl terminus); Alcaligenes faecalis [Shirakura 1983]
- (R)-3-((R)-3-hydroxybutanoyloxy)4butanoate + H2O -> (R)-3-hydroxybutanoate; Zoogloea ramigera, Paucimonas lemoignei, Pseudomonas sp. [Tanaka 1981, Delafield 1965, Zhang 1997]
- (R)-3-((R)-3-hydroxybutanoyloxy)4butanoate + H2O -> (R)-3-hydroxybutanoate (exo-type hydrolysis from the carboxyl terminus); Alcaligenes faecalis [Shirakura 1983]
- (R)-3-((R)-3-hydroxybutanoyloxy)7butanoate + H2O -> (R)-3-hydroxybutanoate; Zoogloea ramigera, Paucimonas lemoignei, Pseudomonas sp. [Tanaka 1981, Delafield 1965, Zhang 1997]
- (R)-3-((R)-3-hydroxybutanoyloxy)7butanoate + H2O -> (R)-3-hydroxybutanoate (exo-type hydrolysis from the carboxyl terminus); Alcaligenes faecalis [Shirakura 1983]
- (R)-3-((R)-3-hydroxybutanoyloxy)butanoate + H2O -> (R)-3-hydroxybutanoate; Acidovorax sp. SA1, Cupriavidus necator, Paucimonas lemoignei [Sugiyama 2002, Saegusa 2002, Uchino 2007]
- (R)-3-((R)-3-hydroxybutanoyloxy)butanoate + H2O -> (R)-3-hydroxybutanoate (i.e. D-(-)-3-[hydroxybutuyryloxy]butyric acid); Alcaligenes faecalis, Zoogloea ramigera, Paucimonas lemoignei, Pseudomonas sp. [Shirakura 1983, Tanaka 1981, Delafield 1965, Zhang 1997]
- (R)-3-((R)-3-hydroxybutanoyloxy)butanoate + H2O -> (R)-3-hydroxybutanoate (preferred substrate); Paracoccus denitrificans [Ueda 2002]
- (R)-3-((S)-3-hydroxybutanoyloxy)butanoate + H2O -> (R)-3-hydroxybutanoate + (S)-3-hydroxybutanoate (i.e. D-(-)-3-[L-(+)-hydroxybutuyryloxy]butyric acid); Alcaligenes faecalis, Paucimonas lemoignei [Shirakura 1983, Delafield 1965]
- (S)-3-((R)-3-hydroxybutanoyloxy)butanoate + H2O -> (R)-3-hydroxybutanoate + (S)-3-hydroxybutanoate (i.e. L-(+)-3-[D-(-)-hydroxybutuyryloxy]butyric acid); Alcaligenes faecalis [Shirakura 1983]
- 3-(3-hydroxybutanoyloxy)butanoate + H2O -> 3-hydroxybutanoate; Paracoccus denitrificans, Paracoccus denitrificans PD01 [Lu 2014]
- 3-(3-hydroxypentanoyloxy)pentanoate + H2O -> 3-hydroxypentanoate; Paracoccus denitrificans, Paracoccus denitrificans PD01 [Lu 2014]
- 4-nitrophenyl acetate + H2O -> 4-nitrophenol + acetate (75% of the activity with 4-nitrophenyl butyrate); Paracoccus denitrificans [Ueda 2002]
- 4-nitrophenyl butyrate + H2O -> 4-nitrophenol + butanoate; Paracoccus denitrificans, Paracoccus denitrificans PD01 [Lu 2014]
- 4-nitrophenyl butyrate + H2O -> 4-nitrophenol + butyrate (best 4-nitrophenyl ester substrate); Paracoccus denitrificans [Ueda 2002]
- 4-nitrophenyl hexanoate + H2O -> 4-nitrophenol + hexanoate (43% of the activity with 4-nitrophenyl butyrate); Paracoccus denitrificans [Ueda 2002]
- 4-nitrophenyl pentanoate + H2O -> 4-nitrophenol + pentanoate; Paracoccus denitrificans, Paracoccus denitrificans PD01 [Lu 2014]
- 4-nitrophenyl pentanoate + H2O -> 4-nitrophenol + pentanoate (60% of the activity with 4-nitrophenyl butyrate); Paracoccus denitrificans [Ueda 2002]
- 4-nitrophenyl propionate + H2O -> 4-nitrophenol + propionate (81% of the activity with 4-nitrophenyl butyrate); Paracoccus denitrificans [Ueda 2002]
- D-(-)-3-butyryloxybutyrate + H2O -> ?; Zoogloea ramigera [Tanaka 1981]
- D-(-)3-(3-O-methyloxybutyryl)hydroxybutyrate + H2O -> ?; Zoogloea ramigera, Pseudomonas sp. [Tanaka 1981, Zhang 1997]
- p-nitrophenyl acetate + H2O -> p-nitrophenol + acetate; Pseudomonas sp. [Zhang 1997]
- p-nitrophenyl butyrate + H2O -> p-nitrophenol + butanoate; Pseudomonas sp. [Zhang 1997]

Metals and ions:
- no requirement for divalent cations; Paucimonas lemoignei [Delafield 1965]

Inhibitors (-):
- not inhibited by 1,4-dimercapto-2,3-butanediol; not inhibited by (p-tert-octylphenoxy)polyethoxyethanol; Paucimonas lemoignei [Uchino 2007]
- diisopropylfluorophosphate; Pseudomonas sp. [Zhang 1997]
- diisopropylfluorophosphate (98% inhibition at 1 mM); Paracoccus denitrificans [Ueda 2002]
- diisopropylfluorophosphate (completely inhibited by 1 mM diisopropylfluorophosphate); Paracoccus denitrificans [Lu 2014]
- EDTA (inhibition after prolonged incubation); Paucimonas lemoignei [Delafield 1965]
- iodoacetamide (11% inhibition at 1 mM); Paracoccus denitrificans [Ueda 2002]
- iodoacetamide (74.8% residual activity at 1 mM); Paracoccus denitrificans [Lu 2014]
- N-ethylmaleimide (74.8% residual activity at 1 mM); Paracoccus denitrificans [Lu 2014]
- NEM (13% inhibition at 1 mM); Paracoccus denitrificans [Ueda 2002]
- phenylmethylsulfonyl fluoride (27.4% residual activity at 1 mM); Paracoccus denitrificans [Lu 2014]
- Phenylmethylsulfonylfluoride (10 mM, 50% enzyme activity inhibited); Paucimonas lemoignei [Uchino 2007]
- PMSF (92% inhibition at 1 mM); Paracoccus denitrificans [Ueda 2002]
- SDS (61.1% residual activity at 0.05% (w/v)); Paracoccus denitrificans [Lu 2014]
- Triton X-100 (67.3% residual activity at 0.05% (v/v)); Paracoccus denitrificans [Lu 2014]

KM:
- 0.12 mM for (R)-3-((R)-3-hydroxybutanoyloxy)4butanoate; Zoogloea ramigera [Tanaka 1981]
- 0.17 mM for (R)-3-((R)-3-hydroxybutanoyloxy)2butanoate; Pseudomonas sp. [Zhang 1997]
- 0.18 mM for (R)-3-((R)-3-hydroxybutanoyloxy)butanoate; Pseudomonas sp. [Zhang 1997]
- 0.2 mM for (R)-3-((R)-3-hydroxybutanoyloxy)butanoate; Paucimonas lemoignei [Delafield 1965]
- 0.2 mM for (R)-3-((S)-3-hydroxybutanoyloxy)butanoate; Paucimonas lemoignei [Delafield 1965]
- 0.33 mM for (R)-3-((R)-3-hydroxybutanoyloxy)2butanoate; Zoogloea ramigera [Tanaka 1981]
- 0.35 mM for (R)-3-((R)-3-hydroxybutanoloxy)butanoate; Cupriavidus necator [Sugiyama 2004]
- 0.36 mM for (R)-3-((R)-3-hydroxybutanoyloxy)3butanoate; Zoogloea ramigera [Tanaka 1981]
- 0.55 mM for (R)-3-((R)-3-hydroxybutanoyloxy)2butanoate; Paucimonas lemoignei [Uchino 2007]
- 0.59 mM for (R)-3-((R)-3-hydroxybutanoyloxy)butanoate; Zoogloea ramigera [Tanaka 1981]
- 0.61 mM for (R)-3-((R)-3-hydroxybutanoloxy)butanoate; Ralstonia pickettii [Sugiyama 2004]
- 0.7 mM for (R)-3-((R)-3-hydroxybutanoloxy)butanoate; Acidovorax sp. [Sugiyama 2004]
- 0.7 mM for (R)-3-((R)-3-hydroxybutanoyloxy)butanoate (pH 8.0, 30°C); Paracoccus denitrificans [Ueda 2002]
- 0.85 mM for (R)-3-((R)-3-hydroxybutanoyloxy)3butanoate; Paucimonas lemoignei [Uchino 2007]
- 1 mM for (R)-3-((R)-3-hydroxybutanoyloxy)2butanoate (pH 8.0, 30°C); Paracoccus denitrificans [Ueda 2002]
- 1.1 mM for (R)-3-((R)-3-hydroxybutanoyloxy)butanoate; Paucimonas lemoignei [Uchino 2007]
- 1.3 mM for (R)-3-((R)-3-hydroxybutanoyloxy)11butanoate; Alcaligenes faecalis [Shirakura 1983]
- 1.3 mM for (R)-3-((R)-3-hydroxybutanoyloxy)butanoate (pH 8.0, 30°C); Acidovorax sp. SA1 [Sugiyama 2002]
- 1.5 mM for (R)-3-((R)-3-hydroxybutanoyloxy)2butanoate (pH 8.0, 30°C); Acidovorax sp. SA1 [Sugiyama 2002]
- 1.5 mM for (R)-3-((R)-3-hydroxybutanoyloxy)7butanoate; Alcaligenes faecalis [Shirakura 1983]
- 11.1 mM for (R)-3-((R)-3-hydroxybutanoyloxy)3butanoate; Alcaligenes faecalis [Shirakura 1983]
- 32.8 mM for (R)-3-((R)-3-hydroxybutanoyloxy)butanoate; Alcaligenes faecalis [Shirakura 1983]
- 4 mM for (R)-3-((R)-3-hydroxybutanoyloxy)4butanoate; Alcaligenes faecalis [Shirakura 1983]
- 5.2 mM for (R)-3-((R)-3-hydroxybutanoyloxy)2butanoate; Alcaligenes faecalis [Shirakura 1983]

kcat:
- 1500 s-1 for (R)-3-((R)-3-hydroxybutanoyloxy)butanoate; Paucimonas lemoignei [Uchino 2007]
- 22 s-1 for (R)-3-((R)-3-hydroxybutanoyloxy)3butanoate; Paucimonas lemoignei [Uchino 2007]
- 80 s-1 for (R)-3-((R)-3-hydroxybutanoyloxy)2butanoate; Paucimonas lemoignei [Uchino 2007]

Specific activity:
- substrate specificity; Paracoccus denitrificans [Ueda 2002]
- 0.48 µmol/min/mg (with 3-(3-hydroxypentanoyloxy)pentanoate as substrate, at pH 8.0 and 30°C); Paracoccus denitrificans [Lu 2014]
- 0.67 µmol/min/mg (with 3-(3-hydroxybutanoyloxy)butanoate as substrate, at pH 8.0 and 30°C); Paracoccus denitrificans [Lu 2014]
- 14.1 µmol/min/mg (purified enzyme); Paracoccus denitrificans [Ueda 2002]
- 41.2 µmol/min/mg; Alcaligenes faecalis [Shirakura 1983]

Function:
- enzyme PhaZ1 has neither a lipase box nor an identifiable PHB binding domain; Cupriavidus necator [York 2003]

Localisation:
- the enzyme sequence contains no signal sequence; Cupriavidus necator [York 2003]
- extracellular; Alcaligenes faecalis, Zoogloea ramigera, Paucimonas lemoignei, Pseudomonas sp., Ralstonia pickettii [Shirakura 1983, Tanaka 1981, Delafield 1965, Zhang 1997, Sugiyama 2004]
- intracellular; Acidovorax sp. SA1, Cupriavidus necator, Acidovorax sp. [Sugiyama 2002, Saegusa 2002, Sugiyama 2004, York 2003, Arikawa 2016]

Source tissue:
- culture condition:ethanol-grown cell (up to the mid-exponential growth phase, used for purification purpose); Paracoccus denitrificans [Ueda 2002]

Variants:
- generation of a set of phaZ gene deletion strains, i.e. DELTAphaZ1, DELTAphaZ2, DELTAphaZ3, DELTAphaZ1DELTAphaZ2, DELTAphaZ1DELTAphaZ3, DELTAphaZ2DELTAphaZ3, and DELTAphaZ1DELTAphaZ2DELTAphaZ3 from strain H16. All mutant strains are unable to produce poly(hydroxybutyrate); Cupriavidus necator [York 2003]
- recombinant Cupriavidus necator strain KNK-005 harbors an NSDG mutant of the PHA synthase gene (phaCAc) from Aeromonas caviae. Deletion of phaZ1 (EC 3.1.1.75, UniProt ID Q0KCI0) and phaZ2 has a significant and slight attenuating effect, respectively, on the reduction in polyhydroxyalkanoate (PHA) content of KNK-005 cells. Regardless of the PHA consumption, its molecular weight does not decrease. The DELTAphaZ1DELTAphaZ2DELTAphaZ6 triple mutant of KNK-005, 005dZ126, is a promising strain capable of producing ultra-high-molecular-weight poly(3-hydroxybutyrate-co-3-hydroxyhexanoate) (PHBHHx) of ultra-high-molecular-weight and barely degrades PHBHHx and polyhydroxyalkanoate enzymatically intracellularly; Cupriavidus necator [Arikawa 2016]
- S102A (site-directed mutagenesis, inactive mutant); Acidovorax sp. SA1 [Sugiyama 2002]
- S191A (site-directed mutagenesis, unaltered activity compared to the wild-type enzyme); Cupriavidus necator [Saegusa 2002]
- S218A (site-directed mutagenesis, slightly decreased activity compared to the wild-type enzyme); Cupriavidus necator [Saegusa 2002]
- S306A (site-directed mutagenesis, slightly increased activity compared to the wild-type enzyme); Cupriavidus necator [Saegusa 2002]
- S356A (site-directed mutagenesis, slightly increased activity compared to the wild-type enzyme); Cupriavidus necator [Saegusa 2002]
- S359A (site-directed mutagenesis, inactive mutant); Cupriavidus necator [Saegusa 2002]
- S630A (site-directed mutagenesis, increased activity compared to the wild-type enzyme); Cupriavidus necator [Saegusa 2002]

Subunits:
- x * 78000, invitro transcribed and translated enzyme, SDS-PAGE; Cupriavidus necator [Saegusa 2002]
- homotetramer (4 * 31000, SDS-PAGE); Paracoccus denitrificans [Lu 2014]
- monomer (1 * 30000, SDS-PAGE); Zoogloea ramigera [Tanaka 1981]
- monomer (1 * 31000, SDS-PAGE); Paracoccus denitrificans [Ueda 2002]
- monomer (1 * 70000, SDS-PAGE); Pseudomonas sp. [Zhang 1997]
- monomer (1 * 7200, SDS-PAGE); Alcaligenes faecalis [Shirakura 1983]

Molecular weight:
- 120000 Da (gel filtration); Paracoccus denitrificans [Lu 2014]
- 28000-30000 Da (gel filtration, SDS-PAGE); Zoogloea ramigera [Tanaka 1981]
- 30000 Da (1 * 30000, SDS-PAGE); Zoogloea ramigera [Tanaka 1981]
- 30000 Da (gel filtration); Paracoccus denitrificans [Ueda 2002]
- 31000 Da (1 * 31000, SDS-PAGE); Paracoccus denitrificans [Ueda 2002]
- 31000 Da (4 * 31000, SDS-PAGE); Paracoccus denitrificans [Lu 2014]
- 32000 Da (estimated by SDS-PAGE, deduced from sequence of cDNA); Paucimonas lemoignei [Uchino 2007]
- 68000-74000 Da (gel filtration, SDS-PAGE); Alcaligenes faecalis [Shirakura 1983]
- 70000 Da (1 * 70000, SDS-PAGE); Pseudomonas sp. [Zhang 1997]
- 7200 Da (1 * 7200, SDS-PAGE); Alcaligenes faecalis [Shirakura 1983]
- 72880 Da (calculation from sequence of cDNA); Pseudomonas sp. [Zhang 1997]
- 78000 Da (x * 78000, invitro transcribed and translated enzyme, SDS-PAGE); Cupriavidus necator [Saegusa 2002]

pH optimum:
- 8; Zoogloea ramigera, Paracoccus denitrificans [Tanaka 1981, Ueda 2002, Lu 2014]
- 8 (assay at); Cupriavidus necator [Saegusa 2002]
- 8.5; Alcaligenes faecalis [Shirakura 1983]

pH range:
- 5-9 (more than 50% activity between pH 5.0 and 9.0); Paracoccus denitrificans [Lu 2014]

Temperature optimum:
- 10 °C; Paucimonas lemoignei [Uchino 2007]
- 30 °C (assay at); Cupriavidus necator [Saegusa 2002]
- 40 °C; Paracoccus denitrificans [Ueda 2002]
- 50 °C; Paracoccus denitrificans [Lu 2014]

Temperature range:
- 20-60 °C (more than 50% activity between 20-60°C); Paracoccus denitrificans [Lu 2014]

pI:
- 5.2 (isoelectric focusing); Paracoccus denitrificans [Ueda 2002]

Thermal stability:
- 30-45 °C (15 min, 80% activity); Paracoccus denitrificans [Ueda 2002]
- 5 °C (unstable at); Paucimonas lemoignei [Delafield 1965]

Storage:
- -20°C, at least 6 months; Pseudomonas sp. [Zhang 1997]
- -20°C, NaCl 0.4 M, 6 months; Paucimonas lemoignei [Uchino 2007]
- -20°C, pH 7.5, 1 year; Alcaligenes faecalis [Shirakura 1983]
- -20°C, pH 8.0, several months; Zoogloea ramigera [Tanaka 1981]

Cloning:
- DNA sequence determination and analysis, functional expression in Escherichia coli as His-tagged enzyme, in vitro transcription and translation; Cupriavidus necator [Saegusa 2002]
- expressed in Escherichia coli JM109 cells; Paracoccus denitrificans [Lu 2014]
- expression in Escherichia coli; Pseudomonas sp., Paucimonas lemoignei [Zhang 1997, Uchino 2007]
- gene i3HBOH, DNA sequence determination and analysis, expression in Escherichia coli; Acidovorax sp. SA1 [Sugiyama 2002]
- gene phaZ1, pha sequences comparisons, subcloning in Escherichia coli strains DH5alpha and S17-1; Cupriavidus necator [York 2003]
- gene phaZ2, pha sequences comparisons, subcloning in strains DH5alpha and S17-1; Cupriavidus necator [York 2003]

Purification:
- 2350fold, to homogeneity; Paracoccus denitrificans [Ueda 2002]
- ammonium sulfate precipitation, Ni-NTA column chromatography, and TSK gel G3000SW gel filtration; Paracoccus denitrificans [Lu 2014]
- hydrophobic column chromatography; Paucimonas lemoignei [Uchino 2007]
- native from strain SA1 and recombinant from Escherichia coli; Acidovorax sp. SA1 [Sugiyama 2002]
- partial; Paucimonas lemoignei [Delafield 1965]
- recombinant from Escherichia coli; Cupriavidus necator [Saegusa 2002]

Names used:
- cf. EC 3.1.1.75; Cupriavidus necator [York 2003]
- 3-HB-oligomer hydrolase; Cupriavidus necator, Ralstonia pickettii, Acidovorax sp. [Sugiyama 2004]
- 3-hydroxybutyrate oligomer hydrolase; Paracoccus denitrificans [Lu 2014]
- 3-hydroxybutyrate-oligomer hydrolase; Paucimonas lemoignei [Uchino 2007]
- 3HB oligomer hydrolase; Paracoccus denitrificans, Cupriavidus necator [Ueda 2002, Saegusa 2002]
- 3HBOH; Cupriavidus necator, Ralstonia pickettii, Acidovorax sp. [Sugiyama 2004]
- D(-)-3-hydroxybutyrate oligomer hydrolase; Acidovorax sp. SA1 [Sugiyama 2002]
- D-(-)-3-hydroxybutyrate oligomer hydrolase; Paracoccus denitrificans, Cupriavidus necator [Ueda 2002, Saegusa 2002]
- D-(-)-3-hydroxybutyrate oligomer hydrolase (UniProt); Cupriavidus necator [Arikawa 2016]
- H16 A2862 (locus name); Cupriavidus necator [Arikawa 2016]
- intracellular PHB depolymerase (UniProt); Cupriavidus necator [York 2003]
- PhaZ; Cupriavidus necator [York 2003]
- PhaZ1; Cupriavidus necator [York 2003]
- PhaZ2; Cupriavidus necator [York 2003, Arikawa 2016]
- PhaZc; Paracoccus denitrificans [Lu 2014]
- phaZre; Cupriavidus necator [York 2003]
- poly[D-(-)-3-hydroxybutyrate] depolymerase; Cupriavidus necator [York 2003]

Organism:
- i.e. Ralstonia eutropha, in strain H16 polyhydroxybutyrate granules [Sznajder 2015]
- no activity in; Cupriavidus necator [Sznajder 2015]

References:
[Shirakura 1983] Shirakura, Y.; Fukui, T.; Tanio, T.; Nakayama, K.; Matsuno, R.; Tomita, K. An extracellular D(-)-3-hydroxybutyrate oligomer hydrolase from Alcaligenes faecalis (1983), Biochim. Biophys. Acta, 748, 331-339.
[Tanaka 1981] Tanaka, Y.; Saito, T.; Fukui, T.; Tanio, T.; Tomita, K. Purification and properties of D(-)-3-hydroxybutyrate-dimer hydrolase from Zoogloea ramigera I-16-M (1981), Eur. J. Biochem., 118, 177-182.
[Delafield 1965] Delafield, F.P.; Cooksey, K.E.; Doudoroff, M. beta-Hydroxybutyric dehydrogenase and dimer hydrolase of Pseudomonas lemoignei (1965), J. Biol. Chem., 240, 4023-4028.
[Zhang 1997] Zhang, K.; Shiraki, M.; Saito, T. Purification of an extracellular D-(-)-3-hydroxybutyrate oligomer hydrolase from Pseudomonas sp. strain A1 and cloning and sequencing of its gene (1997), J. Bacteriol., 179, 72-77.
[Sugiyama 2002] Sugiyama, A.; Shiraki, M.; Kobayashi, T.; Morikawa, G.; Yamamoto, M.; Yamaoka, M.; Saito, T. Cloning and sequencing of an intracellular D(-)-3-hydroxybutyrate oligomer hydrolase from Acidovorax sp. strain SA1 and purification of the enzyme (2002), Curr. Microbiol., 45, 123-127.
[Ueda 2002] Ueda, S.; Sano, K.; Gao, D.; Tomihari, N.; Yamane, T.; Endo, I. Purification and properties of D-(-)-3-hydroxybutyrate oligomer hydrolase of Paracoccus denitrificans (2002), FEMS Microbiol. Lett., 206, 179-184.
[Saegusa 2002] Saegusa, H.; Shiraki, M.; Saito, T. Cloning of an intracellular D(-)-3-hydroxybutyrate-oligomer hydrolase gene from Ralstonia eutropha H16 and identification of the active site serine residue by site-directed mutagenesis (2002), J. Biosci. Bioeng., 94, 106-112.
[Sugiyama 2004] Sugiyama, A.; Kobayashi, T.; Shiraki, M.; Saito, T. Roles of poly(3-hydroxybutyrate) depolymerase and 3HB-oligomer hydrolase in bacterial PHB metabolism (2004), Curr. Microbiol., 48, 424-427.
[Uchino 2007] Uchino, K.; Katsumata, Y.; Takeda, T.; Arai, H.; Shiraki, M.; Saito, T. Purification and molecular cloning of an intracellular 3-hydroxybutyrate-oligomer hydrolase from Paucimonas lemoignei (2007), J. Biosci. Bioeng., 104, 224-226.
[Lu 2014] Lu, J.; Takahashi, A.; Ueda, S. 3-Hydroxybutyrate oligomer hydrolase and 3-hydroxybutyrate dehydrogenase participate in intracellular polyhydroxybutyrate and polyhydroxyvalerate degradation in Paracoccus denitrificans (2014), Appl. Environ. Microbiol., 80, 986-993.
[Sznajder 2015] Sznajder, A.; Pfeiffer, D.; Jendrossek, D. Comparative proteome analysis reveals four novel polyhydroxybutyrate (PHB) granule-associated proteins in Ralstonia eutropha H16 (2015), Appl. Environ. Microbiol., 81, 1847-1858 .
[York 2003] York, G.M.; Lupberger, J.; Tian, J.; Lawrence, A.G.; Stubbe, J.; Sinskey, A.J. Ralstonia eutropha H16 encodes two and possibly three intracellular poly[D-(-)-3-hydroxybutyrate] depolymerase genes (2003), J. Bacteriol., 185, 3788-3794 .
[Arikawa 2016] Arikawa, H.; Sato, S.; Fujiki, T.; Matsumoto, K. A study on the relation between poly(3-hydroxybutyrate) depolymerases or oligomer hydrolases and molecular weight of polyhydroxyalkanoates accumulating in Cupriavidus necator H16 (2016), J. Biotechnol., 227, 94-102 .